methyl hydroxy methoxy meroacid ACP (cpd15987) in ModelSEED biochemistry

formula C68H131N2O9PRS, charge -1, mass 1183.0

BiGG mmmeroacidACP

Formed in:
- H2O + S-Adenosyl-L-methionine + methoxy meroacid ACP <=> S-Adenosyl-homocysteine + H+ + methyl hydroxy methoxy meroacid ACP (rxn10649)
Consumed in:
- S-Adenosyl-L-methionine + methyl hydroxy methoxy meroacid ACP <=> S-Adenosyl-homocysteine + H+ + cyclopropanated methyl hydroxy methoxy meroacid ACP (1 cyclopropane ring) (rxn10655)